A drug

Properties:
* Type: Cellular therapy product

Efficacy:
* Promoting proliferation and differentiation of nerve cells agent

Name of this drug: Vandefitemcel (INN)
KEGG drug D13083
Also called: SB623; hMSC-SB623

Classification:
* New drug approvals in Japan [br08318.html] > Cellular and gene therapy products
* New drug approvals in the USA, Europe and Japan [br08328.html] > Approval dates by FDA, EMA and PMDA

Comment:
* Human differentiation-restricted descendents (DRCs) of bone-marrow-derived adherent stromal cells (MASCs) isolated from adult donor. To obtain DRCs, MASCs were transiently transfected with a DNA plasmid encoding human Notch-1 intracellular domain (NICD) and expanded in growth media.

Cross-references:
* PubChem: 507530398
